# CCM adhesion complex
Organism: Homo sapiens
Source: HGNC, mainclass

Members (3):
1. CCM2, KRIT1, PDCD10